MNXR172326: hydroxycinnamate 4-beta-glucosyltransferase

Reaction: UDP (MNXM1102128) + 1-O-Feruloyl-beta-D-glucose (MNXM819705) = UDP-alpha-D-glucose (MNXM1364019) + (E)-ferulate (MNXM573)
Mass and charge balanced.
Compounds:
- UDP (MNXM1102128; chebi:58223), C9H11N2O12P2, charge -3, SMILES O=C1C=CN([C@@H]2O[C@H](COP(=O)([O-])OP(=O)([O-])[O-])[C@@H](O)[C@H]2O)C(=O)N1
- 1-O-Feruloyl-beta-D-glucose (MNXM819705; sabiorkM:30196), C16H20O9, charge 0, SMILES COC1=C(O)C=CC(/C=C/C(=O)OC2C(O)OC(CO)C(O)C2O)=C1
- UDP-alpha-D-glucose (MNXM1364019; chebi:58885), C15H22N2O17P2, charge -2, SMILES O=C1C=CN([C@@H]2O[C@H](COP(=O)([O-])OP(=O)([O-])O[C@H]3O[C@H](CO)[C@@H](O)[C@H](O)[C@H]3O)[C@@H](O)[C@H]2O)C(=O)N1
- (E)-ferulate (MNXM573; chebi:29749), C10H9O4, charge -1, SMILES COC1=CC(/C=C/C(=O)[O-])=CC=C1O
EC numbers: 2.4.1.126 (hydroxycinnamate 4-beta-glucosyltransferase)

The same reaction in each source database:
- SABIO-RK 14464: UDPglucose + Ferulate = UDP + 1-O-Feruloyl-beta-D-glucose
